Network: Yersinia YopM to NLRP3 Inflammasome signaling pathway
KEGG network element N00863, Homo sapiens
Type: Pathogen

Definition:
YopM -| CASP1

Steps:
(1) YopM (yopM) inhibits CASP1.

Perturbants:
- K23478 (YopM)  yopM; outer membrane protein YopM

Genes:
- CASP1; caspase 1 (GeneID 834)

Network maps:
- NLR signaling (nt06521)
- Yersinia (nt06183)

Pathways:
- Yersinia infection (hsa05135)

Diseases:
- Plague (H00297)
- Yersiniosis (H00298)

References:
- LaRock CN and Cookson BT. The Yersinia virulence effector YopM binds caspase-1 to arrest inflammasome assembly and processing. Cell Host Microbe 12:799-805 (2012) doi:10.1016/j.chom.2012.10.020
